MNXR140168: 2-oxo-3-hexenedioate decarboxylase

Reaction: CO2 + (3E)-5-chloro-2-oxopent-3-enoate = H(+) + (3E)-2-chloro-5-oxohex-3-enedioate
Mass and charge balanced.
Compounds:
- CO2 (MNXM13; chebi:16526), CO2, charge 0, SMILES O=C=O
- (3E)-5-chloro-2-oxopent-3-enoate (MNXM818375; metacycM:CPD-19782), C5H4ClO3, charge -1, SMILES O=C([O-])C(=O)/C=C/CCl
- H(+) (MNXM1; mnx:PROTON), H, charge 1, SMILES [H+]
- (3E)-2-chloro-5-oxohex-3-enedioate (MNXM818374; metacycM:CPD-19781), C6H3ClO5, charge -2, SMILES O=C([O-])C(=O)/C=C/C(Cl)C(=O)[O-]
EC numbers: 4.1.1.77 (2-oxo-3-hexenedioate decarboxylase)

The same reaction in each source database:
- MetaCyc RXN-10246: (3E)-2-chloro-5-oxohex-3-enedioate + H+ => (3E)-5-chloro-2-oxopent-3-enoate + CO2
- ModelSEED rxn46512: H+ + (3E)-2-chloro-5-oxohex-3-enedioate = CO2 + (3E)-5-chloro-2-oxopent-3-enoate
